Reaction: Phosphatidylcholine(18:1(9Z)/22:5(7Z,10Z,13Z,16Z,19Z)) (MNXM1093774) + 2 NADH (MNXM10) + 2 Ferricytochrome b5 (MNXM726596) + O2 (MNXM735438) = Phosphatidylcholine(18:1(9Z)/22:6(4Z,7Z,10Z,13Z,16Z,19Z)) (MNXM1093775) + 2 Ferrocytochrome b5 (MNXM726614) + 2 NAD(+) (MNXM8) + 2 H2O (WATER)
Not balanced or not checked.
Compounds:
- Phosphatidylcholine(18:1(9Z)/22:5(7Z,10Z,13Z,16Z,19Z)) (MNXM1093774; biggM:pc1819Z225n3)
- NADH (MNXM10; chebi:57945), C21H27N7O14P2, charge -2, SMILES NC(=O)C1=CN([C@@H]2O[C@H](COP(=O)([O-])OP(=O)([O-])OC[C@H]3O[C@@H](N4C=NC5=C4N=CN=C5N)[C@H](O)[C@@H]3O)[C@@H](O)[C@H]2O)C=CC1
- Ferricytochrome b5 (MNXM726596; biggM:ficytb5)
- O2 (MNXM735438; chebi:15379), O2, charge 0, SMILES O=O
- Phosphatidylcholine(18:1(9Z)/22:6(4Z,7Z,10Z,13Z,16Z,19Z)) (MNXM1093775; biggM:pc1819Z226n3)
- Ferrocytochrome b5 (MNXM726614; biggM:focytb5)
- NAD(+) (MNXM8; chebi:57540), C21H26N7O14P2, charge -1, SMILES NC(=O)C1=CC=C[N+]([C@@H]2O[C@H](COP(=O)([O-])OP(=O)([O-])OC[C@H]3O[C@@H](N4C=NC5=C4N=CN=C5N)[C@H](O)[C@@H]3O)[C@@H](O)[C@H]2O)=C1
- H2O (WATER; mnx:WATER), H2O, charge 0, SMILES [H]O[H]

The same reaction in each source database:
- BiGG: 2 H2O H2O + 2 Nicotinamide adenine dinucleotide + 2 Ferrocytochrome b5 + Phosphatidylcholine(18:1(9Z)/22:6(4Z,7Z,10Z,13Z,16Z,19Z)) = 2 Nicotinamide adenine dinucleotide - reduced + O2 O2 + 2 Ferricytochrome b5 + Phosphatidylcholine(18:1(9Z)/22:5(7Z,10Z,13Z,16Z,19Z))

Names: Delta 4 desaturase (18:1(9Z)/22:6(4Z,7Z,10Z,13Z,16Z,19Z))(PC sn-2)

Source identifiers: BiGG PCD4DS_OLE_DHA_sn2_c
MetaNetX MNXR160334
